Target: RBMY1F
Organism: Homo sapiens
Identifier: Q15415
Protein name: RNA-binding motif protein, Y chromosome, family 1 member F/J

Regulation collected from pathway and interaction resources:
Binding partners, no direction known: APOBEC3C [HuRI, IntAct; PMID 25416956, 32296183]; HNRNPK [HuRI, IntAct; PMID 21516116, 25416956]; PCDHB14 [HuRI, IntAct; PMID 25416956, 32296183]; PRPF31 [HINT, HuRI, IntAct; PMID 25910212, 25416956, 32296183]; PRR3 [HuRI, IntAct; PMID 25416956, 31515488, 32296183]; RASD1 [HuRI, IntAct; PMID 25416956, 32296183]; RBM3 [HuRI, IntAct; PMID 25416956, 32296183]; RBMX [HuRI, IntAct; PMID 25416956, 32296183]; RBMY1F [HuRI, IntAct; PMID 25416956, 32296183]; YTHDC1 [HuRI, IntAct; PMID 25416956, 32296183]

Intercellular roles and location: intracellular